Histidine metabolism in Homo sapiens
Subsystem of Recon3D, a genome-scale metabolic model of Homo sapiens. It holds 14 reactions and 20 genes.

1. Histidine decarboxylase (HISDC), EC 4.1.1.22, 4.1.1.28
   H+ + L-Histidine => CO2 + Histamine extracellular  (cytosol)
   Genes: DDC or HDC

2. HISTASE, EC 1.4.3.22, 1.4.3.6
   H2O + Histamine extracellular + O2 => Hydrogen peroxide + Imidazole-4-acetaldehyde + Ammonium  (cytosol)
   Genes: AOC1 or AOC2 or AOC2

3. Imidazole acetaldeyde dehydrogenase (IMACTD), EC 1.2.1.3
   H2O + Imidazole-4-acetaldehyde + NAD+ => 2 H+ + Imidazole-4-acetate + NADH  (cytosol)
   Genes: ALDH1A1 or ALDH1A2 or ALDH3A2 or ALDH1A2 or ALDH9A1 or ALDH7A1 or ALDH1A2

4. S-Adenosyl-L-methionine:histamine N-tele-methyltransferase (SAMHISTA), EC 2.1.1.8
   S-Adenosyl-L-methionine + Histamine extracellular => S-Adenosyl-L-homocysteine + H+ + N-Methylhistamine  (cytosol)
   Genes: HNMT

5. Formation of Methyl-Histidine (3MHISc)
   S-Adenosyl-L-methionine + L-Histidine <=> 3-Methylhistidine + S-Adenosyl-L-homocysteine + H+  (cytosol)

6. N-Methylhistamine:oxygen oxidoreductase (deaminating) (MHISOR)
   H2O + N-Methylhistamine + O2 => 3-Methylimidazole acetaldehyde + Hydrogen peroxide + Ammonium  (cytosol)
   Genes: AOC1 or AOC2 or AOC3 or AOC2

7. 3-Methylimidazole acetaldehyde:NAD+ oxidoreductase (MACOXO)
   3-Methylimidazole acetaldehyde + H2O + NAD+ => 3-Methylimidazoleacetic acid + 2 H+ + NADH  (cytosol)
   Genes: ALDH3A1 or ALDH3B1 or MAOB or ALDH3B2 or ALDH1A3

8. Formation of Homocarnosine (HMCARNc)
   4-Aminobutanoate + ATP + L-Histidine => AMP + H+ + Homocarnosine + Diphosphate  (cytosol)

9. Histidase r (HISDr), EC 4.3.1.3
   L-Histidine => Ammonium + Urocanate  (cytosol)
   Genes: HAL

10. Urocanase (URCN), EC 4.2.1.49
   H2O + Urocanate => 4-Imidazolone-5-propanoate  (cytosol)
   Genes: UROC1

11. Imidazolonepropionase (IZPN), EC 3.5.2.7
   4-Imidazolone-5-propanoate + H2O => N-Formimidoyl-L-glutamate + H+  (cytosol)
   Genes: AMDHD1

12. Formimidoyltransferase cyclodeaminase (GluForTx), EC 4.3.1.4, 2.1.2.5
   N-Formimidoyl-L-glutamate + H+ + 5,6,7,8-Tetrahydrofolate => 5-Formiminotetrahydrofolate + L-Glutamate  (cytosol)
   Genes: FTCD or FTCD

13. RE3629 (RE3629C)
   S-[2-carboxy-1-(1 H-imidazol-4-yl)ethyl]-L-cysteine + Acetyl-CoA => N-acetyl-S-[2-carboxy-1-(1 H-imidazol-4-yl)ethyl]-L-cysteine + CoA + H+  (cytosol)

14. RE3630C
   N-acetyl-S-[2-carboxy-1-(1 H-imidazol-4-yl)ethyl]-L-cysteine + H2O <=> S-[2-carboxy-1-(1 H-imidazol-4-yl)ethyl]-L-cysteine + Acetate  (cytosol)

Genes: DDC, HDC, AOC1, AOC2, AOC3, ALDH1A1, ALDH1A2, ALDH3A2, ALDH9A1, ALDH7A1, AMDHD1, UROC1, HAL, FTCD, ALDH3A1, ALDH3B1, MAOB, ALDH3B2, ALDH1A3, HNMT